# GTPases, IMAP
Organism: Homo sapiens
Source: HGNC, mainclass

Members (7):
1. GIMAP1, GIMAP2, GIMAP4, GIMAP5, GIMAP6, GIMAP7, GIMAP8